# hsa-miR-489-3p

Organism: Homo sapiens
Source: DIANA-TarBase

Experimentally supported targets (118):
RNF213, NAA15, DTX3L, SPATS2L, OXR1, MAP2, PRDX6, BLTP3B, UGDH, EP300, PDHB, CDC25B, GPAA1, SUMF2, KBTBD8, ADAT1, ATR, AMOTL2, LDLR, IGFBP7, MED12, MARCHF7, RAPGEF2, MAN1A2, ANXA11,
POLR3D, LPIN2, PFN1, ENPP2, SEZ6L2, RPRD2, BACH1, SYNE1, TP53BP1, DDX47, HECTD1, SPTBN1, ATP6V0D1, CYP3A5, TSPAN14, B4GALT5, ATG4B, RAPH1, NUCKS1, SLC7A11, CNIH4, KAT6A, PRKAR1A, LPP, DNAJC13,
CLTC, SON, TEX2, UBAP1, VAPA, AFAP1, ARFGEF2, RBM12, GFPT1, CYLD, LMNA, TRPS1, PUM2, TUBA1C, PAN3, ABI2, CDIPT, SNHG32, IGFBP4, TMEM54, CDK17, KLF6, NLRC5, NDUFS1, POGLUT3,
CMTM6, ERRFI1, EYA1, SPOPL, ENTPD4, WDR26, RBCK1, SDAD1, ZRANB1, TNKS, ERBB2, VCP, HUWE1, RCHY1, HSPA9, KCND3, EXOC5, PTPN1, FANCI, GAPVD1, PLEKHB2, CUL4B, BIRC6, ZBTB21, SMOX,
CALM1, PHIP, CPE, AHNAK, TNS2, NFKBIA, CBX6, NRP1, ADIPOR2, CDC5L, DDX17, DDX3X, BLTP2, RPL10, HAX1, SNTB2, SIPA1L1, PID1
